Organism: Mus musculus
Source: MitoCarta3.0 (Rath et al. 2021, PMID:33174596)

Members (4):
- Fdxr (ferredoxin reductase): (matrix)
- Cyp24a1 (cytochrome P450, family 24, subfamily a, polypeptide 1): (inner membrane)
- Fdx1 (ferredoxin 1): (matrix)
- Cyp27b1 (cytochrome P450, family 27, subfamily b, polypeptide 1): (inner membrane)

Mitochondrial pathway: Vitamin D metabolism
Parent terms: is a Vitamin metabolism
